# minor extracellular protease Epr
KEGG ortholog K13277
Symbol: epr
EC: 3.4.21.-

[Functional classification]
- KEGG Orthology (KO) > Brite Hierarchies > Protein families: metabolism > Peptidases and inhibitors
- KEGG Orthology (KO) > Brite Hierarchies > Protein families: genetic information processing > Chaperones and folding catalysts
- Peptidases and inhibitors > Serine peptidases > Family S8: subtilisin family
- Chaperones and folding catalysts > Intramolecular chaperones > Subtilisin family

[Genes in model organisms]
- Bacillus subtilis subsp. subtilis 168: epr

[Cross-references]
- COG: COG1404

[References]
- Murudkar CS et al. The carboxy terminal domain of Epr, a minor extracellular serine protease, is essential for the swarming motility of Bacillus subtilis 168. FEMS Microbiol Lett 257:24-31 (2006) doi:10.1111/j.1574-6968.2006.00151.x
- Sloma A et al. Gene encoding a minor extracellular protease in Bacillus subtilis. J Bacteriol 170:5557-63 (1988) PMID:3142851
